Pathway figure: Dysregulation of Neuregulin-1/ErbB signaling in the hippocampus of rats after administration of doxorubicin.
Paper: Dysregulation of Neuregulin-1/ErbB signaling in the hippocampus of rats after administration of doxorubicin. Dehua Liao, et al. Drug Des Devel Ther. 2018;12:231-239. PMC5796460, F6
Automatic matches of the figure's words to Homo sapiens gene names (unchecked): ERBB3, AKT1, AKT2, EGFR, ERBB2, ERBB4, MAPK1, MAPK3, AKT3, NRG1

Caption: Proposed mechanisms of the Dox-induced neurotoxicity.Note: The drug-induced dysregulation of Neuregulin-1/ErbB pathway further suppresses downstream ERK and Akt signaling and results in the behavioral changes.Abbreviations: Dox, doxorubicin; ERK, extracellular-regulated kinase; NRG1, Neuregulin-1.
